SynGO synapse annotation of DRD5
Organism: Macaca mulatta
Type: Gene Ontology causal activity model
Rationale: Figure 2: "Localization of D5 receptor immunoreactivity in GPi and SNr in normal and MPTP-treated monkeys." - "(A-D) illustrate D5 receptor immunolabeling in dendrites (Den), unmyelinated axons (Ax) and terminals (Ter) in GPi (A-B) and SNr (C-D) of normal and MPTP-treated monkeys. Occasional glial labeling is also depicted in the SNr (arrowhead in C). Scale bars: 0.5 μm." - Based on the known transmembrane topology of the protein, the "integral component of ... membrane" term was chosen.. Experimental description: "Brain tissue from thirteen (D1, n=11; D5, n=7) Rhesus monkeys (Macacca mulatta, 3-10 kg) w..."
Gene products: DRD5

Annotated activities:
1. activity of DRD5 [electron microscopy, immunodetection assay: PMID 19750130]
   occurs in: presynaptic membrane (part of globus pallidus) [PMID 19750130]

2. activity of DRD5 [electron microscopy, immunodetection assay: PMID 19750130]
   occurs in: presynaptic membrane (part of basal ganglion) [PMID 19750130]